Reaction: di-trans,octa-cis-undecaprenyl diphosphate (MNXM1364683) + (O16 antigen)2-undecaprenyl diphosphate (MNXM1371355) + H(+) (MNXM1) = 2 beta-D-Galf-(1->6)-alpha-D-Glc-(1->3)-alpha-L-Rha-(1->3)-alpha-D-GlcNAc-PP-Und (MNXM1371991)
Mass and charge balanced.
Compounds:
- di-trans,octa-cis-undecaprenyl diphosphate (MNXM1364683; chebi:58405), C55H89O7P2, charge -3, SMILES CC(C)=CCC/C(C)=C/CC/C(C)=C/CC/C(C)=C\CC/C(C)=C\CC/C(C)=C\CC/C(C)=C\CC/C(C)=C\CC/C(C)=C\CC/C(C)=C\CC/C(C)=C\COP(=O)([O-])OP(=O)([O-])[O-]
- (O16 antigen)2-undecaprenyl diphosphate (MNXM1371355; metacycM:CPD0-2268), C123H200N2O57P2, charge -2, SMILES CC(=O)N[C@H]1[C@@H](OP(=O)([O-])OP(=O)([O-])OC/C=C(\C)CC/C=C(/C)CC/C=C(/C)CC/C=C(/C)CC/C=C(/C)CC/C=C(/C)CC/C=C(/C)CC/C=C(/C)CC/C=C(\C)CC/C=C(\C)CCC=C(C)C)O[C@H](CO[C@H]2O[C@H](CO)[C@@H](O)[C@H](O)[C@H]2O)[C@@H](O)[C@@H]1O[C@@H]1O[C@@H](C)[C@H](O)[C@@H](O[C@H]2O[C@H](CO[C@@H]3O[C@@H]([C@H](O)CO)[C@H](O)[C@H]3O[C@H]3O[C@H](CO[C@H]4O[C@H](CO)[C@@H](O)[C@H](O)[C@H]4O)[C@@H](O)[C@H](O[C@@H]4O[C@@H](C)[C@H](O)[C@@H](O[C@H]5O[C@H](CO[C@@H]6O[C@@H]([C@H](O)CO)[C@H](O)[C@H]6O)[C@@H](O)[C@H](O)[C@H]5O)[C@H]4OC(C)=O)[C@H]3NC(C)=O)[C@@H](O)[C@H](O)[C@H]2O)[C@H]1OC(C)=O
- H(+) (MNXM1; mnx:PROTON), H, charge 1, SMILES [H+]
- beta-D-Galf-(1->6)-alpha-D-Glc-(1->3)-alpha-L-Rha-(1->3)-alpha-D-GlcNAc-PP-Und (MNXM1371991; metacycM:CPD0-2279), C89H145NO32P2, charge -2, SMILES CC(=O)N[C@H]1[C@@H](OP(=O)([O-])OP(=O)([O-])OC/C=C(\C)CC/C=C(/C)CC/C=C(/C)CC/C=C(/C)CC/C=C(/C)CC/C=C(/C)CC/C=C(/C)CC/C=C(/C)CC/C=C(\C)CC/C=C(\C)CCC=C(C)C)O[C@H](CO[C@H]2O[C@H](CO)[C@@H](O)[C@H](O)[C@H]2O)[C@@H](O)[C@@H]1O[C@@H]1O[C@@H](C)[C@H](O)[C@@H](O[C@H]2O[C@H](CO[C@@H]3O[C@@H]([C@H](O)CO)[C@H](O)[C@H]3O)[C@@H](O)[C@H](O)[C@H]2O)[C@H]1OC(C)=O

The same reaction in each source database:
- ModelSEED: 2 O16 antigen undecaprenyl diphosphate = Bactoprenyl diphosphate + (O16 antigen)x2 undecaprenyl diphosphate

Names: O16 antigen polymerase (periplasm); O16 antigen polymerase; O16AP1pp

Source identifiers: ModelSEED rxn09022
MetaNetX MNXR195372
